Automatic matches of the figure's words to Homo sapiens gene names (unchecked): CNTF, MTOR, ACY1

Caption: Changes in AMPK activity act through the acetyl CoA carboxylase (ACC)–malonyl CoA–CPT1 pathway to increase fatty acid oxidation (β-oxidation) and regulate other metabolic processes in multiple tissues. Other pathways downstream of AMPK also mediate its effects on glucose, fatty acid and protein metabolism. An arrow represents stimulation, whereas a crossbar means inhibition.
Paper: AMPK integrates nutrient and hormonal signals to regulate food intake and energy balance through effects in the hypothalamus and peripheral tissues. Bingzhong Xue, et al. J Physiol. 2006 Jul 1;574(Pt 1):73-83. PMC1817809, Figure 2
Pathway figure: AMPK integrates nutrient and hormonal signals to regulate food intake and energy balance
